RHEA:51728: dihydroxyacetone phosphate + H2O = dihydroxyacetone + phosphate

Left side:
- dihydroxyacetone phosphate [glycerone phosphate(2−)]: CHEBI:57642; formula C3H5O6P, charge -2; SMILES O=C(CO)COP(=O)([O-])[O-]
- H2O [water]: CHEBI:15377; formula H2O, charge 0; SMILES O
Right side:
- dihydroxyacetone: CHEBI:16016; formula C3H6O3, charge 0; SMILES O=C(CO)CO
- phosphate [hydrogenphosphate]: CHEBI:43474; formula HO4P, charge -2; SMILES O=P([O-])([O-])O
Reaction SMILES (left to right): O=C(CO)COP(=O)([O-])[O-].[H]O[H]>>O=C(CO)CO.O=P([O-])([O-])O
Status: approved, chemically balanced.
Cross-references: EcoCyc RXN0-7249; MetaCyc RXN0-7249; KEGG R01010
Specific form of: a phosphate monoester + H2O = an alcohol + phosphate (RHEA:15017)

Enzymes curated in Swiss-Prot (1 proteins, 1 organisms):
- Corynebacterium glutamicum (strain R): hdpA, Dihydroxyacetone phosphatase (A4QFW4; experimental; PMID:23108048)

Literature: PMID:23108048
